Carbon fixation in photosynthetic organisms (pathway)

ModelSEED model template for human. Each reaction is followed by the functional roles that bring it into a model.

Phosphate + D-fructose-6-phosphate => H2O + Acetylphosphate + D-Erythrose4-phosphate (rxn00548; conditional)
  requires: Fructose-6-phosphate phosphoketolase (EC 4.1.2.22)
Sedoheptulose 1,7-bisphosphate <=> Glycerone-phosphate + D-Erythrose4-phosphate (rxn01334; conditional)
  requires: Fructose-bisphosphate aldolase class II (EC 4.1.2.13) OR Fructose-bisphosphate aldolase class I (EC 4.1.2.13)
D-fructose-6-phosphate + Glyceraldehyde3-phosphate <=> D-Xylulose5-phosphate + D-Erythrose4-phosphate (rxn00785; conditional)
  requires: Transketolase (EC 2.2.1.1) OR Transketolase, C-terminal section (EC 2.2.1.1) OR Transketolase, N-terminal section (EC 2.2.1.1)
Phosphate + D-Xylulose5-phosphate => H2O + Glyceraldehyde3-phosphate + Acetylphosphate (rxn01187; conditional)
  requires: Xylulose-5-phosphate phosphoketolase (EC 4.1.2.9) OR phosphoketolase (EC 4.1.2.9)
Glyceraldehyde3-phosphate + Sedoheptulose7-phosphate <=> ribose-5-phosphate + D-Xylulose5-phosphate (rxn01200; conditional)
  requires: Transketolase (EC 2.2.1.1) OR Transketolase, C-terminal section (EC 2.2.1.1) OR Transketolase, N-terminal section (EC 2.2.1.1)
ribose-5-phosphate <=> D-Ribulose5-phosphate (rxn00777; conditional)
  requires: Ribose 5-phosphate isomerase A (EC 5.3.1.6) OR Ribose 5-phosphate isomerase B (EC 5.3.1.6) OR ribose-5-phosphate isomerase (EC 5.3.1.6)
ATP + D-Ribulose5-phosphate <=> ADP + H+ + D-Ribulose 1,5-bisphosphate (rxn01111; conditional)
  requires: Phosphoribulokinase (EC 2.7.1.19)
H2O + CO2 + D-Ribulose 1,5-bisphosphate <=> 2 H+ + 2 3-Phosphoglycerate (rxn00018; conditional)
  requires: Ribulose bisphosphate carboxylase (EC 4.1.1.39) OR Ribulose bisphosphate carboxylase large chain (EC 4.1.1.39) OR Ribulose bisphosphate carboxylase small chain (EC 4.1.1.39)
ATP + Volemulose <=> ADP + H+ + Sedoheptulose7-phosphate (rxn01344; conditional)
Glyceraldehyde3-phosphate + Sedoheptulose7-phosphate <=> D-Xylulose5-phosphate + alpha-D-Ribose 5-phosphate (rxn15228; gapfilling)
alpha-D-Ribose 5-phosphate <=> D-Ribulose5-phosphate (rxn15114; gapfilling)
H2O + Sedoheptulose 1,7-bisphosphate => Phosphate + Sedoheptulose7-phosphate (rxn01345; conditional)
  requires: Sedoheptulose-1,7-bisphosphatase (EC 3.1.3.37)
ATP + beta-D-Sedoheptulose => ADP + H+ + Sedoheptulose7-phosphate (rxn15272; gapfilling)
Phosphate + beta-D-Fructose 6-phosphate => H2O + Acetylphosphate + D-Erythrose4-phosphate (rxn15060; gapfilling)